GNRH1 (gonadotropin-releasing hormone 1 (luteinizing-releasing hormone))
Signalling relations curated in SPIKE. Organism: Homo sapiens.

Upstream: POU3F2 activates (+) GNRH1 by transcription regulation [Cheng 2005, PMID 15561800]
Downstream: GNRH1 activates (+) CAMK2A [Haisenleder 2003, PMID 12810529]
Downstream: GNRH1 activates (+) CAMK2B [Haisenleder 2003, PMID 12810529]
Downstream: GNRH1 activates (+) GNRHR [Schally 1971, PMID 4930860]